CSNK1G1 (casein kinase 1 gamma 1)
Homo sapiens, PhosphoSitePlus kinase-substrate dataset

Notation: residue and position, then seven residues on each side, with modifiable residues in lower case

Substrates (5):
- LRP6 (LDL receptor related protein 6): T1479 SSsstKGtyFPAILN (in vivo and in vitro)
- APC (APC regulator of Wnt signaling pathway): S1507 FsCsssLsALsLDEP in APC_r (in vitro); S1505 DGFsCsssLsALsLD in APC_r (in vitro); S1510 sssLsALsLDEPFIQ (in vitro); S1504 PDGFsCsssLsALsL in APC_r (in vitro)
- SNCA (synuclein alpha): T64 EktkEQVtNVGGAVV in Synuclein (in vivo)
- LYN (LYN proto-oncogene, Src family tyrosine kinase): S13 SKGkDsLsDDGVDLk (in vivo)
- RELA (RELA proto-oncogene, NF-kB subunit): S536 sGDEDFSsIADMDFS (in vivo and in vitro)
